Interplay between peroxisomal VLCFA degradation and ER fatty acid elongation at ACBD5‐mediated MCSs at the PO‐ER interface
Organelle interplay—peroxisome interactions in health and disease. Michael Schrader, et al. J Inherit Metab Dis. 2020 Jan;43(1):71-89. PMC7041636, Figure 4

Interplay between peroxisomal VLCFA degradation and ER fatty acid elongation at ACBD5‐mediated MCSs at the PO‐ER interface. At the ER membrane, palmitoyl‐CoA (C16) is elongated to form saturated VLCFA‐CoA in four subsequent steps by the enzymes ELOVL(1‐7) (elongation of very‐long chain fatty acids protein), KAR (3‐ketoacyl‐CoA reductase), HACD(1‐3) (very‐long‐chain‐3‐hydroxyacyl‐CoA dehydratase), and TER (trans‐2,3‐enoyl‐CoA reductase). VLCFAs are subsequently incorporated into membrane lipids at the ER or, when VLCFA concentrations in the membrane are already high, transferred to peroxisomal ACBD5. Long and very‐long chain fatty acid‐CoA synthetases (ACSL and FATP) generate fatty acyl‐CoA from the cytosolic free fatty acid pool. ACBD5 “senses” growing concentrations of VLCFA‐CoA at the contact site by binding to its ACB domain (probably by direct interaction with, for example, ACSL1). Bound VLCFA‐CoA is “handed over” to the peroxisomal FA import protein ABCD1 to be imported and degraded by the peroxisomal β‐oxidation pathway. Such a regulatory system may prevent excessive incorporation of VLCFA into phospholipids, which are as well generated at the ER
